Left side:
- 1-hexanoyl-sn-glycero-3-phosphocholine: CHEBI:78215; formula C14H30NO7P, charge 0; SMILES CCCCCC(=O)OC[C@@H](O)COP(=O)([O-])OCC[N+](C)(C)C
- H2O [water]: CHEBI:15377; formula H2O, charge 0; SMILES O
Right side:
- 1-hexanoyl-sn-glycero-3-phosphate [1-caproyl-sn-glycero-3-phosphate(2−)]: CHEBI:78223; formula C9H17O7P, charge -2; SMILES CCCCCC(=O)OC[C@@H](O)COP(=O)([O-])[O-]
- choline: CHEBI:15354; formula C5H14NO, charge 1; SMILES C[N+](C)(C)CCO
- H(+) [hydron]: CHEBI:15378; formula H, charge 1; SMILES [H+]
Reaction SMILES (left to right): CCCCCC(=O)OC[C@@H](O)COP(=O)([O-])OCC[N+](C)(C)C.[H]O[H]>>CCCCCC(=O)OC[C@@H](O)COP(=O)([O-])[O-].C[N+](C)(C)CCO.[H+]
Status: approved, chemically balanced.

Enzymes curated in Swiss-Prot (4 proteins, 4 organisms):
- Homo sapiens (Human): ENPP2, Autotaxin (Q13822; physiological direction left-to-right; experimental; PMID:12176993)
- Bos taurus (Bovine): ENPP2, Autotaxin (A1A4K5; physiological direction left-to-right; by similarity)
- Mus musculus (Mouse): Enpp2, Autotaxin (Q9R1E6; physiological direction left-to-right; by similarity)
- Rattus norvegicus (Rat): Enpp2, Autotaxin (Q64610; physiological direction left-to-right; by similarity)

Literature: PMID:12176993

These participants make up RHEA:41400: 1-hexanoyl-sn-glycero-3-phosphocholine + H2O = 1-hexanoyl-sn-glycero-3-phosphate + choline + H(+)
Specific form of: a 1-acyl-sn-glycero-3-phosphocholine + H2O = a 1-acyl-sn-glycero-3-phosphate + choline + H(+) (RHEA:38995)
